MNXR181664: aldehyde dehydrogenase [NAD(P)+]

Reaction: 2 H(+) (MNXM1) + (5Z,7E,9E,14Z,17Z)-icosapentaenoate (MNXM4185) + NADPH (MNXM738702) = NADP(+) (MNXM5) + isopimara-7,15-dienal (MNXM734844) + H2O (WATER)
Mass and charge balanced.
Compounds:
- H(+) (MNXM1; mnx:PROTON), H, charge 1, SMILES [H+]
- (5Z,7E,9E,14Z,17Z)-icosapentaenoate (MNXM4185; chebi:60025), C20H29O2, charge -1, SMILES CC/C=C\C/C=C\CCC/C=C/C=C/C=C\CCCC(=O)[O-]
- NADPH (MNXM738702; chebi:57783), C21H26N7O17P3, charge -4, SMILES NC(=O)C1=CN([C@@H]2O[C@H](COP(=O)([O-])OP(=O)([O-])OC[C@H]3O[C@@H](N4C=NC5=C4N=CN=C5N)[C@H](OP(=O)([O-])[O-])[C@@H]3O)[C@@H](O)[C@H]2O)C=CC1
- NADP(+) (MNXM5; chebi:58349), C21H25N7O17P3, charge -3, SMILES NC(=O)C1=CC=C[N+]([C@@H]2O[C@H](COP(=O)([O-])OP(=O)([O-])OC[C@H]3O[C@@H](N4C=NC5=C4N=CN=C5N)[C@H](OP(=O)([O-])[O-])[C@@H]3O)[C@@H](O)[C@H]2O)=C1
- isopimara-7,15-dienal (MNXM734844; chebi:52485), C20H30O, charge 0, SMILES C=C[C@@]1(C)CC[C@H]2C(=CC[C@@H]3[C@]2(C)CCC[C@@]3(C)C=O)C1
- H2O (WATER; mnx:WATER), H2O, charge 0, SMILES [H]O[H]
EC numbers: 1.2.1.5 (aldehyde dehydrogenase [NAD(P)(+)])

The same reaction in each source database:
- ModelSEED rxn36345 (aldehyde dehydrogenase [NAD(P)+]; ALDEHYDE-DEHYDROGENASE-NADORNOP+-RXN.c.metaexp.5Z7E9E14Z17Z-EICOSAPENTAENOATE_CPD-8728_NADP_NADPH; ALDH; aldehyde:NAD(P)+ oxidoreductase): H2O + NADP + Isopimaradienal = NADPH + 2 H+ + (5Z,7E,9E,14Z,17Z)-Eicosapentaenoate
